Pathway: LPS lipid A biosynthesis
Organism: Acaryochloris marina (strain MBIC 11017)

Class: Bacterial outer membrane biogenesis

Member: Bifunctional protein GlmU, gene glmU (AM1_4868), UniProt B0C3K5, EC 2.7.7.23, 2.3.1.157
  alpha-D-glucosamine 1-phosphate + acetyl-CoA = N-acetyl-alpha-D-glucosamine 1-phosphate + CoA + H(+) [RHEA:13725]
  N-acetyl-alpha-D-glucosamine 1-phosphate + UTP + H(+) = UDP-N-acetyl-alpha-D-glucosamine + diphosphate [RHEA:13509]
  Cofactors: Mg(2+)
  Location: Cytoplasm
  Function: Catalyzes the last two sequential reactions in the de novo biosynthetic pathway for UDP-N-acetylglucosamine (UDP-GlcNAc). The C-terminal domain catalyzes the transfer of acetyl group from acetyl coenzyme A to glucosamine-1-phosphate (GlcN-1-P) to produce N-acetylglucosamine-1-phosphate (GlcNAc-1-P), which is converted into UDP-GlcNAc by the transfer of uridine 5-monophosphate (from uridine 5-triphosphate), a reaction catalyzed by the N-terminal domain.
  Evidence for the pathway: by sequence model
